# MYOCD (myocardin)

Organism: Homo sapiens
Source: PhosphoSitePlus regulatory sites

Modified sites with a known effect (1):
- K571 sumoylation: PFLAASIkQEEAVSS | process: transcription, induced | PMID 17101795

Protein type: Cell development/differentiation; Transcription factor
UniProt: Q8IZQ8
